Reaction: NADP(+) (MNXM5) + 6-methyl-octanoyl-ACP (MNXM8195) = NADPH (MNXM738702) + 6-methyl-trans-oct-2-enoyl-ACP (MNXM8197)
Not balanced or not checked.

The same reaction in each source database:
- ModelSEED: NADPH + H+ + 6-methyl-trans-oct-2-enoyl-ACP = NADP + 6-methyl-octanoyl-ACP

Names: 6-methyl-trans-oct-2-enoyl-ACP:NADP+ oxidoreductase (A-specific)
EC numbers: 1.3.1.0
Source identifiers: ModelSEED rxn05366
MetaNetX MNXR134863
